Pathway: gluconeogenesis
Organism: Chromobacterium violaceum (strain ATCC 12472 / DSM 30191 / JCM 1249 / CCUG 213 / NBRC 12614 / NCIMB 9131 / NCTC 9757 / MK)

Class: Carbohydrate biosynthesis

Member: Fructose-1,6-bisphosphatase class 1, gene fbp (CV_2427), UniProt Q7NVB6, EC 3.1.3.11
  beta-D-fructose 1,6-bisphosphate + H2O = beta-D-fructose 6-phosphate + phosphate [RHEA:11064]
  Cofactors: Mg(2+)
  Location: Cytoplasm
  Evidence for the pathway: by sequence model
Member: Glucose-6-phosphate isomerase 1, gene pgi1 (CV_0149), UniProt Q7P1R4, EC 5.3.1.9
  alpha-D-glucose 6-phosphate = beta-D-fructose 6-phosphate [RHEA:11816]
  Location: Cytoplasm
  Evidence for the pathway: by sequence model
Member: Glucose-6-phosphate isomerase 2, gene pgi2 (CV_2369), UniProt Q7NVH4, EC 5.3.1.9
  alpha-D-glucose 6-phosphate = beta-D-fructose 6-phosphate [RHEA:11816]
  Location: Cytoplasm
  Function: Catalyzes the reversible isomerization of glucose-6-phosphate to fructose-6-phosphate.
  Evidence for the pathway: by sequence model
Member: Triosephosphate isomerase, gene tpiA (CV_0939), UniProt Q7NZI3, EC 5.3.1.1
  D-glyceraldehyde 3-phosphate = dihydroxyacetone phosphate [RHEA:18585]
  Location: Cytoplasm
  Evidence for the pathway: by sequence model
